MNXR207034: reaction in the MetaNetX namespace

Reaction: L-leucine + L-proline + L-tryptophan = Tryptophanyl-Prolyl-Leucine + 2 H2O
Mass and charge balanced.
Compounds:
- L-leucine (MNXM1106761; chebi:57427), C6H13NO2, charge 0, SMILES CC(C)C[C@H]([NH3+])C(=O)[O-]
- L-proline (MNXM114; chebi:60039), C5H9NO2, charge 0, SMILES O=C([O-])[C@@H]1CCC[NH2+]1
- L-tryptophan (MNXM741553; chebi:57912), C11H12N2O2, charge 0, SMILES [NH3+][C@@H](CC1=CNC2=C1C=CC=C2)C(=O)[O-]
- Tryptophanyl-Prolyl-Leucine (MNXM1560787; vmhM:trpproleu), C22H30N4O4, charge 0, SMILES CC(C)CC(N=C(O)C1CCCN1C(=O)C(N)CC1=CNC2=CC=CC=C12)C(=O)O
- H2O (WATER; mnx:WATER), H2O, charge 0, SMILES [H]O[H]

The same reaction in each source database:
- VMH TRPPROLEUr: 2 Water + Tryptophanyl-Prolyl-Leucine => L-leucine + L-tryptophan + L-proline
